Acetylglucosamine
Salmo salar, Comparative Toxicogenomics Database, MeSH D000117

Effects on cell and tissue processes:
- [Dichlorodiphenyl Dichloroethylene affects cellular carbohydrate metabolic process] which results in increased abundance of Acetylglucosamine, in Hepatocytes, Cells, Cultured (PMID 29148584)
